The Pore-forming ESAT-6 Protein (ESAT-6) Family (TC 1.C.95)
===========================================================

Transporter Classification Database family. Class 1: Channels/Pores; subclass 1.C: Pore-Forming Toxins (Proteins and Peptides).

The ESX-1 secretion system (TC# 9.A.25) plays a critical role in virulence of M. tuberculosis and M. marinum. Virulent M. marinum is able to escape from the Mycobacterium-containing vacuole (MCV) into the host cell cytosol, polymerize actin, and spread from cell to cell. ESX-1 plays an essential role in M. marinum escape from the MCV.

Smith et al. (2008) provided evidence that M. marinum induces membrane pores approximately 4.5 nm in diameter, and this activity correlates with ESAT-6 secretion. Purified ESTAT-6, but not the other ESX-1-secreted proteins, is able to cause dose-dependent pore-formation in host cell membranes.

M. tuberculosis uses protein secretion systems, named 6 kDa early secretory antigenic target (ESAT6) protein family secretion (ESX) systems to export a set of effector proteins that help the pathogen resist or evade the host immune response (Gröschel et al. 2016). Since the discovery of the esx loci during the M. tuberculosis H37Rv genome project, structural biology, cell biology and evolutionary analyses have been conducted. Gröschel et al. 2016 reviewed roles that these studies have revealed for ESX systems in bacterial survival and pathogenicity during infection with M. tuberculosis. They discuss the diversity of ESX systems that have been described among mycobacteria and selected non-mycobacterial species.

The reaction catalyzed for ESAT-6 is:

molecules (vacuoles) ⇌ molecules (cytoplasm)